ST3GAL4, ST3 beta-galactoside alpha-2,3-sialyltransferase 4 (Macaca mulatta)
============================================================

Lipid-related gene in the LIPID MAPS Proteome Database (LMP014912). Gene ID 717792. UniProt H9FYK1.

Alternate names: CMP-N-acetylneuraminate-beta-galactosamide-alpha-2,3-sialyltransferase 4;
Map Location: chromosome:14
KEGG pathways: Glycosphingolipid biosynthesis - lacto and neolacto series; Metabolic pathways
GO function: sialyltransferase activity (IEA)
GO process: protein glycosylation (IEA)
GO component: integral component of Golgi membrane (IEA)
Domains: Glycosyl transferase, family 29; Sialyltransferase